Pathway: L-arginine biosynthesis
Organism: Mycobacterium sp. (strain MCS)

Class: Amino-acid biosynthesis

Sub-pathway: N(2)-acetyl-L-ornithine from L-glutamate
Step 2 of 4: Acetylglutamate kinase, gene argB (Mmcs_2970), UniProt Q1B7Q7, EC 2.7.2.8
  N-acetyl-L-glutamate + ATP = N-acetyl-L-glutamyl 5-phosphate + ADP [RHEA:14629]
  Location: Cytoplasm
  Function: Catalyzes the ATP-dependent phosphorylation of N-acetyl-L-glutamate.
  Evidence for the pathway: by sequence model

Sub-pathway: carbamoyl phosphate from bicarbonate
Step 1 of 1: Carbamoyl phosphate synthase large chain, gene carB (Mmcs_2367), UniProt Q1B9F9, EC 6.3.4.16, 6.3.5.5
  hydrogencarbonate + L-glutamine + 2 ATP + H2O = carbamoyl phosphate + L-glutamate + 2 ADP + phosphate + 2 H(+) [RHEA:18633]
  hydrogencarbonate + NH4(+) + 2 ATP = carbamoyl phosphate + 2 ADP + phosphate + 2 H(+) [RHEA:18029]
  Cofactors: Mg(2+), Mn(2+)
  Evidence for the pathway: by sequence model

Sub-pathway: L-arginine from L-ornithine and carbamoyl phosphate
Step 2 of 3: Argininosuccinate synthase, gene argG (Mmcs_2966), UniProt Q1B7R1, EC 6.3.4.5
  L-citrulline + L-aspartate + ATP = 2-(N(omega)-L-arginino)succinate + AMP + diphosphate + H(+) [RHEA:10932]
  Location: Cytoplasm
  Evidence for the pathway: by sequence model
Step 3 of 3: Argininosuccinate lyase, gene argH (Mmcs_2965), UniProt Q1B7R2, EC 4.3.2.1
  2-(N(omega)-L-arginino)succinate = fumarate + L-arginine [RHEA:24020]
  Location: Cytoplasm
  Evidence for the pathway: by sequence model
